# (Z)-Icos-5-enoyl-CoA
KEGG compound C20947

[Properties]
  Formula: C41H72N7O17P3S
  Exact mass: 1059.3918
  Mol weight: 1060.04

[Reactions]
  Eicosanoyl-CoA + Ferrocytochrome b5 + Oxygen + 2 H+ <=> (Z)-Icos-5-enoyl-CoA + Ferricytochrome b5 + 2 H2O (R10926, EC 1.14.19.10)

[Cross-references]
  PubChem: 254741409
